MNXR111382: 3'-phosphoadenylyl-sulfate:5alpha-cholan-3alpha,7alpha,12alpha,24-tetrol sulfotransferase

Reaction: adenosine 3',5'-bisphosphate + H(+) + 3alpha,7alpha,12alpha-trihydroxy-5alpha-cholan-24-yl sulfate = 3'-phosphoadenylyl sulfate + 5alpha-cholane-3alpha,7alpha,12alpha,24-tetrol
Mass and charge balanced.
Compounds:
- adenosine 3',5'-bisphosphate (MNXM1103458; chebi:58343), C10H11N5O10P2, charge -4, SMILES NC1=NC=NC2=C1N=CN2[C@@H]1O[C@H](COP(=O)([O-])[O-])[C@@H](OP(=O)([O-])[O-])[C@H]1O
- H(+) (MNXM1; mnx:PROTON), H, charge 1, SMILES [H+]
- 3alpha,7alpha,12alpha-trihydroxy-5alpha-cholan-24-yl sulfate (MNXM4349; chebi:58809), C24H41O7S, charge -1, SMILES C[C@H](CCCOS(=O)(=O)[O-])[C@H]1CC[C@H]2[C@@H]3[C@H](O)C[C@H]4C[C@H](O)CC[C@]4(C)[C@H]3C[C@H](O)[C@]12C
- 3'-phosphoadenylyl sulfate (MNXM1104555; chebi:58339), C10H11N5O13P2S, charge -4, SMILES NC1=NC=NC2=C1N=CN2[C@@H]1O[C@H](COP(=O)([O-])OS(=O)(=O)[O-])[C@@H](OP(=O)([O-])[O-])[C@H]1O
- 5alpha-cholane-3alpha,7alpha,12alpha,24-tetrol (MNXM4403; chebi:50108), C24H42O4, charge 0, SMILES C[C@H](CCCO)[C@H]1CC[C@H]2[C@@H]3[C@H](O)C[C@H]4C[C@H](O)CC[C@]4(C)[C@H]3C[C@H](O)[C@]12C
EC numbers: 2.8.2.31 (petromyzonol sulfotransferase)

The same reaction in each source database:
- KEGG R07797 (3'-phosphoadenylyl-sulfate:5alpha-cholan-3alpha,7alpha,12alpha,24-tetrol sulfotransferase): 3'-Phosphoadenylyl sulfate + Petromyzonol <=> Adenosine 3',5'-bisphosphate + Petromyzonol 24-sulfate
- MetaCyc 2.8.2.31-RXN: 3'-phosphoadenylyl-sulfate + 5-alpha-cholan-3-alpha,7-alpha,12-alpha,24 tetrol => adenosine 3',5'-bisphosphate + 5-alpha-cholan-3-alpha,7 alpha,12-alpha-triol 24-sulfate + H+
- Rhea 16997: 5alpha-cholane-3alpha,7alpha,12alpha,24-tetrol + 3'-phosphoadenylyl sulfate = 3alpha,7alpha,12alpha-trihydroxy-5alpha-cholan-24-yl sulfate + adenosine 3',5'-bisphosphate + H(+)
- ModelSEED rxn07604 (3'-phosphoadenylyl-sulfate:5alpha-cholan-3alpha,7alpha,12alpha,24-tetrol sulfotransferase; 3'-phosphoadenylyl-sulfate:5alpha-cholan-3alpha,7alpha,12alpha,24-; PZ-SULT; R07797; petromyzonol sulfotransferase; tetrol sulfotransferase): 3-phosphoadenylylsulfate + Petromyzonol = Adenosine 3-5-bisphosphate + H+ + Petromyzonol 24-sulfate
